Organism: Homo sapiens
Type: enzyme
EC: 2.7.11.1
Location: Cytoplasm; Peripheral membrane protein; Membrane
General function: Involved in protein kinase activity
Specific function: Phosphorylates and activates not only PKB/AKT, but also PKA, PKC-zeta, RPS6KA1 and RPS6KB1. May play a general role in signaling processes and in development. Isoform 3 is catalytically inactive
Domains: Pkinase (PF00069)

## Associated metabolites
Adenosine triphosphate; ADP; Celecoxib; Hydroxycelecoxib (PMID 14973075, 15205346, 16060857, 16455452, 16887935); TGF-beta

## Pathways
Insulin Signalling (SMP00391); Intracellular Signalling Through Adenosine Receptor A2a and Adenosine (SMP00320); Intracellular Signalling Through Adenosine Receptor A2b and Adenosine (SMP00321)

## Gene Ontology
Function: binding; protein serine/threonine kinase activity; protein kinase activity; catalytic activity; transferase activity; transferase activity, transferring phosphorus-containing groups; atp binding; adenyl ribonucleotide binding; kinase activity; adenyl nucleotide binding; purine nucleoside binding; nucleoside binding
Process: protein amino acid phosphorylation; metabolic process; phosphate metabolic process; phosphorylation; cellular metabolic process; phosphorus metabolic process

## References
PMID 15489334, PMID 19608861, PMID 18669648, PMID 19690332, PMID 18691976, PMID 19369195, PMID 15302935, PMID 17081983, PMID 19413330, PMID 9094314, PMID 9368760, PMID 9445477, PMID 9637919, PMID 10455013, PMID 10364160, PMID 11481331, PMID 16807684, PMID 18616680

Protein: 3-phosphoinositide-dependent protein kinase 1 (gene PDPK1, UniProt O15530, HMDBP01430, locus 16p13.3); also called hPDK1